MNXR154005: 4 hydroxy 3 nitrophenylacetaldehyde reversible transport via proton symport periplasm

Reaction: 4-hydroxy-3-nitrophenylacetaldehyde (MNXM97102) [side 1] = 4-hydroxy-3-nitrophenylacetaldehyde (MNXM97102) [side 2]
Mass and charge balanced. Transport between compartments.

The same reaction in each source database:
- BiGG 4H3NPACALDt2rpp (4 hydroxy 3 nitrophenylacetaldehyde reversible transport via proton symport periplasm): 4 Hydroxy 3 Nitro Phenylacetaldehyde C8H11NO [cytosol] = 4 Hydroxy 3 Nitro Phenylacetaldehyde C8H11NO [periplasm]
